ARAP1: pathway-derived functional interactions
Reactome functional interaction network. Organism: Homo sapiens.

ARAP1 acts on [activation] CLTA, CLTB, COPA, HRAS, KDELR2, KDELR3, RAC1, RHOA.
ARAP1 acts on [catalysis] CDC42.
ARAP1 is acted on by [activation] RAP1A, RAP1B.
ARAP1 is functionally linked, without direction, to [same complex, shared input] PTK6.